Reaction catalysed:
- Preferential cleavage of polypeptides between hydrophobic residues, particularly with Phe or Tyr at P1'
Cofactors recorded on its proteins: Zn(2+) (13)

Swiss-Prot proteins (13 in 7 organisms):
- Drosophila melanogaster (Fruit fly): Nep2 (A0A0B4K692), Nep3 (Q9W5Y0), Nep4 (Q8T062), Nep1 (Q9W436)
- Homo sapiens (Human): MMEL1 (Q495T6), MME (P08473)
- Mus musculus (Mouse): Mmel1 (Q9JLI3), Mme (Q61391)
- Oryctolagus cuniculus (Rabbit): MME (P08049)
- Pongo abelii (Sumatran orangutan) (Pongo pygmaeus abelii): MME (Q5RE69)
- Rattus norvegicus (Rat): Mmel1 (P0C1T0), Mme (P07861)
- Sus scrofa (Pig): MME (P19621)

This is EC 3.4.24.11, neprilysin.
Other names: endopeptidase-2; enkephalinase; kidney-brush-border neutral proteinase; membrane metalloendopeptidase; neutral endopeptidase
Class: Hydrolases (EC 3.-.-.-) > Acting on peptide bonds (peptidases) (EC 3.4.-.-) > Metalloendopeptidases (EC 3.4.24.-)
Comments:
- A membrane-bound glycoprotein widely distributed in animal tissues.
- Inhibited by phosphoramidon and thiorphan.
- Belongs to peptidase family M13.
